Reaction: UDP (MNXM1102128) + 1-Naphthol glucuronide (MNXM165492) = UDP-alpha-D-glucuronate (MNXM1104890) + 1-naphthol (MNXM4238)
Not balanced or not checked.
Compounds:
- UDP (MNXM1102128; chebi:58223), C9H11N2O12P2, charge -3, SMILES O=C1C=CN([C@@H]2O[C@H](COP(=O)([O-])OP(=O)([O-])[O-])[C@@H](O)[C@H]2O)C(=O)N1
- 1-Naphthol glucuronide (MNXM165492; sabiorkM:24708)
- UDP-alpha-D-glucuronate (MNXM1104890; chebi:58052), C15H19N2O18P2, charge -3, SMILES O=C1C=CN([C@@H]2O[C@H](COP(=O)([O-])OP(=O)([O-])O[C@H]3O[C@H](C(=O)[O-])[C@@H](O)[C@H](O)[C@H]3O)[C@@H](O)[C@H]2O)C(=O)N1
- 1-naphthol (MNXM4238; chebi:10319), C10H8O, charge 0, SMILES OC1=C2C=CC=CC2=CC=C1

The same reaction in each source database:
- SABIO-RK: UDPglucuronate + alpha-Naphthol = UDP + 1-Naphthol glucuronide

Names: glucuronosyltransferase
EC numbers: 2.4.1.17 (glucuronosyltransferase)
Source identifiers: SABIO-RK 9922
MetaNetX MNXR134116
